Relations of Homo sapiens LGI2 in Comparative Toxicogenomics Database, through Pathway Commons
Gene-to-gene relations here were derived automatically, often by joining two papers through a shared chemical. They need not mean that one gene acts on the other.

LGI2 is affected by CGP 52608 [PMID 28238834]; S-(1,2-dichlorovinyl)-L-cysteine [PMID 35811015]; aflatoxin B1 [PMID 30157460]; benzo[a]pyrene [PMID 27901495, 30157460]; benzo[e]pyrene [PMID 30157460]; doxorubicin [PMID 29803840]; folic acid [PMID 21867686]; fulvestrant [PMID 31601247]; lipopolysaccharide [PMID 35811015]; methapyrilene [PMID 30157460]; sunitinib [PMID 31533062]; triclosan [PMID 30510588]; zoledronic acid [PMID 24714768].
LGI2 is in a complex with RORA.